Enzyme: STK3 (serine/threonine kinase 3)
Organism: Homo sapiens
Source: iPTMnet

Substrates (phosphorylation sites) (9):
- ABL1 (ABL proto-oncogene 1, non-receptor tyrosine kinase): T735 (neXtProt); T735 (SIGNOR); PMID 18794806
- LATS1 (large tumor suppressor kinase 1): S872 (neXtProt); S909 (neXtProt); T1012 (neXtProt); T1060 (neXtProt); T1079 (neXtProt); T967 (neXtProt); S909 (SIGNOR); T1079 (SIGNOR); PMID 15688006
- LATS2 (large tumor suppressor kinase 2): T1041 (neXtProt); T1041 (RLIMS-P); S872 (SIGNOR); T1041 (SIGNOR); PMID 21832154, 26898830, 21808241, 23431053
- MAP1LC3A (microtubule associated protein 1 light chain 3 alpha): T50 (RLIMS-P); PMID 25544559
- MOB1A (MOB kinase activator 1A): T12 (SIGNOR); T35 (SIGNOR); T74 (SIGNOR); PMID 21808241, 23431053, 18362890
- MOB1B (MOB kinase activator 1B): T12 (neXtProt); T35 (neXtProt); T74 (neXtProt); T12 (SIGNOR); T35 (SIGNOR); PMID 19878874, 19919647, 21808241, 23431053
- NEK2 (NIMA related kinase 2): S356 (neXtProt); S365 (neXtProt); S406 (neXtProt); S438 (neXtProt); S438 (SIGNOR); PMID 21076410
- RCC1 (regulator of chromosome condensation 1): S11 (neXtProt); S2 (neXtProt); S11 (SIGNOR); S2 (SIGNOR); PMID 19559616
- STK3 (serine/threonine kinase 3): T180 (HPRD); T180 (neXtProt); T180 (SIGNOR); T174 (UniProt); T180 (UniProt); PMID 12554736, 20231902, 23972470
